Pathway figure: Main flowering time pathways acting in Arabidopsis thaliana: Photoperiod (orange and yellow), ambient temperature (red), age (green), gibberellins (brown), autonomous (sky blue), vernalization (light blue)
Paper: Translating Flowering Time from Arabidopsis thaliana to Brassicaceae and Asteraceae Crop Species. Willeke Leijten, et al. Plants (Basel). 2018 Dec;7(4):111. PMC6313873, F4
Text mining of the figure suggests these Homo sapiens genes: CRY2, COP1

Caption: Main flowering time pathways acting in Arabidopsis thaliana: Photoperiod (orange and yellow), ambient temperature (red), age (green), gibberellins (brown), autonomous (sky blue), vernalization (light blue). Grey boxes represent the main floral integrators FT/TSF and SOC1. The two main genes conferring inflorescence meristem identity, AP1 and LFY, are indicated in purple. Squared boxes indicate genes having a pivotal role in the specific pathway. Boxes with rounded corners represent several genes or complexes. Solid and dotted lines indicate either direct or indirect regulation, black arrows and red T-ends indicate positive or negative regulation, respectively. The cartoon represents only the main regulatory genes in the different pathways, whereas the complete flowering time network, involving more than 300 genes, is available at the WikiPathways Web Site [].
